JAK1: innate immunity interactions
Curated in InnateDB. Organism: Homo sapiens.

- Complex of 18 interactors (physical association). anti tag coimmunoprecipitation, epithelial cell, embryonic kidney cell line, PMID 21903422
- EGFR physically interacts with JAK1 (physical interaction). coimmunoprecipitation, keratinocyte, esophageal epithelium, PMID 15284024
- EIF2AK2 interacts with JAK1 (physical association). anti bait coimmunoprecipitation, fibroblast, fibrosarcoma cell line, PMID 23236554; affinity chromatography technology, PMID 17290288
- IFNAR1 physically interacts with JAK1 (physical interaction). gst pull down, Mono-Mac-6 cell, PMID 8524272
- IFNAR2 interacts with JAK1 (physical association). anti tag coimmunoprecipitation, PMID 16710296; anti bait coimmunoprecipitation, PMID 16710296; pull down, B cell, plasmacytoma cell line, PMID 12133952; pull down, PMID 16710296; affinity chromatography technology, PMID 16710296
- IFNGR1 interacts with JAK1 (physical association). pull down, B cell, plasmacytoma cell line, PMID 12133952; affinity chromatography technology, PMID 21689637
- IL10RA interacts with JAK1 (physical association). pull down, B cell, plasmacytoma cell line, PMID 12133952
- IL21R interacts with JAK1 (physical association; IL21R dna). anti bait coimmunoprecipitation, peripheral blood mononuclear cell, PMID 11016959; affinity chromatography technology, PMID 11016959
- IL2RB interacts with JAK1 (physical association). experimental interaction detection, PMID 7973658; pull down, B cell, plasmacytoma cell line, PMID 12133952; affinity chromatography technology, PMID 9774657; affinity chromatography technology, PMID 9553136; affinity chromatography technology, PMID 7973659; affinity chromatography technology, PMID 7973658; affinity chromatography technology, PMID 8041779
- IL2RB physically interacts with JAK1 (physical interaction). coimmunoprecipitation, acute lymphoblastic leukemia cell line, PMID 8041779; coimmunoprecipitation, T-helper cell, PMID 7973657; coimmunoprecipitation, T cell, chronic lymphocytic leukemia cell, PMID 10373548; pull down, PMID 12133952; affinity chromatography technology, PMID 12133952
- IL7R interacts with JAK1 (physical association). anti bait coimmunoprecipitation, CD4-positive helper T cell, PMID 20167604
- IL9R interacts with JAK1 (physical association). anti bait coimmunoprecipitation, T cell, T-cell lymphoma cell, PMID 8756628; affinity chromatography technology, PMID 8756628
- IRS2 physically interacts with JAK1 (physical interaction). coimmunoprecipitation, thymocyte, PMID 9233603
- JAK1 interacts with IL4R (physical association). pull down, B cell, plasmacytoma cell line, PMID 12133952; anti bait coimmunoprecipitation, monocyte, PMID 12223527; affinity chromatography technology, PMID 12242343
- JAK1 interacts with Mcm3ap (physical association). anti tag coimmunoprecipitation, fibroblast, kidney, PMID 19181385
- JAK1 physically interacts with IRS1 (physical interaction). coimmunoprecipitation, thymocyte, PMID 9233603; enzymatic study, PMID 9492017
- JAK1 physically interacts with PLA2G4A (physical interaction). coimmunoprecipitation, epithelial cell, cervical cancer cell line, PMID 8612580
- JAK1 physically interacts with PTPN6 (physical interaction). coimmunoprecipitation, Mono-Mac-6 cell, PMID 8524272; enzymatic study, PMID 7629131
- JAK1 physically interacts with TNFRSF1A (physical interaction). coimmunoprecipitation, T cell, T-lymphocyte cell line, PMID 15173123; pull down, PMID 9510175
- JAK3 physically interacts with JAK1 (physical interaction). coimmunoprecipitation, myofibroblast cell, lung, PMID 12207328
- PLCG2 physically interacts with JAK1 (physical interaction). coimmunoprecipitation, epithelial cell, lung cancer cell line, PMID 14978237
- PTPN11 physically interacts with JAK1 (physical interaction). coimmunoprecipitation, epithelial cell, epidermis, PMID 12270932; coimmunoprecipitation, mononuclear cell, blood, PMID 8790359; enzymatic study, PMID 8995399; pull down, PMID 8995399
- Phosphorylation of Irs1 by JAK1 (phosphorylation reaction; JAK1 as enzyme, Irs1 as enzyme target). in-gel kinase assay, B cell, plasmacytoma cell line, PMID 11162588
- Phosphorylation of MAP3K5 by JAK1 (phosphorylation reaction; JAK1 as enzyme, MAP3K5 as enzyme target). protein kinase assay, PMID 19287004
- Phosphorylation of JAK1 by JAK1 (phosphorylation; JAK1 as enzyme, JAK1 as enzyme target). in-gel kinase assay, mononuclear cell, blood, PMID 8790359; in-gel kinase assay, T cell, T-lymphocyte cell line, PMID 15173123
- SOCS3 physically interacts with JAK1 (physical interaction). gst pull down, T cell, chronic lymphocytic leukemia cell, PMID 10373548; coimmunoprecipitation, liver cancer cell, PMID 16459330; enzymatic study, PMID 10373548; pull down, PMID 10373548
- STAT1 interacts with JAK1 (physical association). anti bait coimmunoprecipitation, myeloblast, promyelocytic leukemia cell line, PMID 15978943; affinity chromatography technology, PMID 14978237; affinity chromatography technology, PMID 15284024
- STAT1 physically interacts with JAK1 (physical interaction). coimmunoprecipitation, epithelial cell, lung cancer cell line, PMID 14978237; coimmunoprecipitation, keratinocyte, esophageal epithelium, PMID 15284024
- STAT3 physically interacts with JAK1 (physical interaction). coimmunoprecipitation, keratinocyte, esophageal epithelium, PMID 15284024; pull down, PMID 11751884